Chemical structure of MST and identified metabolic pathways in Rat
Characterization of in vivo metabolites in rat urine following an oral dose of masitinib by liquid chromatography tandem mass spectrometry. Adnan A. Kadi, et al. Chem Cent J. 2018;12:61. PMC5953916, F20

Chemical structure of MST and identified metabolic pathways in Rat. The main metabolic pathway was the N-demethylation
